Type: protein
Organism: Homo sapiens

Targets:
1. [this protein] increases the expression of RAC1 by transcriptional regulation (indirect). PMID 30755245
2. [this protein] increases the expression of RHOA by transcriptional regulation (indirect). PMID 30755245
3. [this protein] increases the expression of RHOC by transcriptional regulation (indirect). PMID 30755245
4. [this protein] increases the expression of ROCK1 by transcriptional regulation (indirect). PMID 30755245
5. [this protein] represses the expression of CDKN1A by transcriptional regulation (indirect). PMID 30755245
6. [this protein] represses the expression of RHOB by transcriptional regulation (indirect). PMID 30755245
7. [this protein] represses the expression of TP53 by transcriptional regulation (indirect). PMID 30755245

Regulator: DRAM2
Identifier: Q6UX65
Protein name: DNA damage-regulated autophagy modulator protein 2